Organism: Plasmodium falciparum 3D7
Source: Malaria Parasite Metabolic Pathways (MPMP)

Roles in the map and the genes that fill them:
- PF3D7_0621000

This is the pathway ultrstruct mero
